# Monothiol glutaredoxin-4 (GRX4, YER174C, UniProt P32642)

Organism: Saccharomyces cerevisiae S288C
General function: Involved in electron carrier activity
Specific function: Monothiol glutaredoxin involved in the biogenesis of iron-sulfur clusters. Binds one iron-sulfur cluster per dimer. The iron-sulfur cluster is bound between subunits, and is complexed by a bound glutathione and a cysteine residue from each subunit (Probable)

## Metabolites
Oxidized glutathione; Glutathione; NADPH; NADP; glutathione disulfide; hydron

## Gene Ontology
Function: oxidoreductase activity; electron carrier activity; oxidoreductase activity, acting on a sulfur group of donors; disulfide oxidoreductase activity; protein disulfide oxidoreductase activity; catalytic activity
Process: cellular process; cellular homeostasis; cell redox homeostasis

## References
PMID 9169868, PMID 14562106, PMID 19715344